Relations of Homo sapiens GTF2IRD1 in Comparative Toxicogenomics Database, through Pathway Commons
Pathway Commons computed the links between genes from records about chemicals. Many just mean that two genes share a chemical or a treatment in the cited papers.

GTF2IRD1 has its expression controlled by NOG [PMID 27188386].
GTF2IRD1 is affected by (-)-epigallocatechin 3-gallate [PMID 22079256]; 2-methylcholine [PMID 21179406]; Aflatoxin B2 alpha [PMID 30157460]; Enterolactone [PMID 19167446]; Vitamin E [PMID 19244175]; all-trans-retinoic acid [PMID 33167477]; amosite asbestos [PMID 29626692]; benzo[a]pyrene [PMID 19770486, 20106945, 21632981, 26238291, 27901495]; benzo[a]pyrene diol epoxide I [PMID 19150397, 26238291]; benzo[e]pyrene [PMID 30157460]; bisphenol A [PMID 31601247]; caffeine [PMID 35688186]; cisplatin [PMID 27392435]; cobalt dichloride [PMID 19376846]; coumestrol [PMID 19167446]; crocidolite asbestos [PMID 29626692]; cyclosporin A [PMID 20106945, 25562108, 27989131]; dorsomorphin [PMID 27188386]; doxorubicin [PMID 29803840]; geraniol [PMID 27683099]; methapyrilene [PMID 30157460]; paracetamol [PMID 29067470]; perfluorononanoic acid [PMID 32588087]; phenylmercury acetate [PMID 26272509, 27188386]; piroxicam [PMID 21858171].
GTF2IRD1 is affected by potassium chromate [PMID 22079256]; progesterone [PMID 18037150]; rotenone [PMID 29955902]; sodium arsenite [PMID 29301061, 32844245]; sunitinib [PMID 31533062]; tanespimycin [PMID 31370342]; tert-butyl hydroperoxide [PMID 15336504]; trichostatin A [PMID 15901671, 24935251, 26272509, 27188386]; urethane [PMID 28818685]; valproic acid [PMID 15901671, 23179753, 25979313, 26272509, 27188386, 29154799]; zoledronic acid [PMID 24714768].